CYB5R3 (cytochrome b5 reductase 3)
Signalling relations curated in SPIKE. Organism: Homo sapiens.

Interacts with: PRKAB1 (Y2H) [PMID 17145710]; CYCS (IP) [PMID 16713569]